YBL0309, YBL0315 (Glycerol-3-phosphate O-acyltransferase 1, P32784), Saccharomyces cerevisiae S288c
============================================================

Lipid metabolism enzyme curated in SwissLipids (SLP:000000048). Curated reactions: 4.

- hexadecanoyl-CoA + sn-glycerol 3-phosphate => 1-hexadecanoyl-sn-glycero-3-phosphate + CoA [RHEA:35724]
- (9Z)-hexadecenoyl-CoA + sn-glycerol 3-phosphate => CoA + 1-(9Z-hexadecenoyl)-sn-glycero-3-phosphate [RHEA:44189]
- sn-glycerol 3-phosphate + octadecanoyl-CoA => 1-octadecanoyl-sn-glycero-3-phosphate + CoA [RHEA:37196]
- (9Z)-octadecenoyl-CoA + sn-glycerol 3-phosphate => CoA + 1-(9Z-octadecenoyl)-sn-glycero-3-phosphate [RHEA:37200]